Mterf2 (MGI:MGI:1921488)
GO-CAM causal activity model. Organism: Mus musculus.

Other statements:
- Mterf2 (located in mitochondrion) [high throughput direct assay: PMID 18614015]